Diseases of programmed cell death

Organism: Homo sapiens
Source: Reactome R-HSA-9645723

Part of: Disease
Contains the pathways:
- Defective Intrinsic Pathway for Apoptosis
- Defective RIPK1-mediated regulated necrosis
- Defective pyroptosis

Programmed cell death is frequently impaired in cancer and is thought to significantly contribute to resistance to chemotherapy. Mutations and perturbations in expression of different proteins involved in programmed cell death, such as TP53 (p53), BH3-only family proteins, caspases and their regulators enable malignant cells to evade apoptosis (Ghavami et al. 2009, Chao et al. 2011, Wong 2011, Fernald and Kurokawa 2013, Ichim and Tait 2016).
PMID: 27364482, 19505876, 21943236, 22158022, 23958396

Genes (sub-pathways included) (73): APP, BCL2L11, C1QBP, CAPN1, CAPN2, CAPNS1, CAPNS2, CASP8, CAST, CDC25A, CDC25B, CDC25C, CDK5, CDK5R1, CDKN2A, DNMT1, DNMT3A, DNMT3B, EED, EZH2, FADD, FASLG, FOXO3, GOLGA2, GSDME, H2AB1, H2AC14, H2AC18, H2AC20, H2AC4, H2AC6, H2AC7, H2AJ, H2AX, H2AZ2, H2BC1, H2BC11, H2BC12, H2BC12L, H2BC13, H2BC14, H2BC15, H2BC17, H2BC21, H2BC26, H2BC3, H2BC4, H2BC5, H2BC9, H3-3A, H3C1, H3C15, H4C1, JUN, LMNA, LMNB1, MLKL, POLA1, POLA2, PRDX1, PRDX2, PRIM1, PRIM2, RBBP4, RBBP7, RIPK1, RIPK3, SOD2, SUZ12, TP53, TRADD, TRAF2, YWHAE
Severe acute respiratory syndrome-related coronavirus genes: 3a
Human alphaherpesvirus 1 strain 17 genes: RIR1
Human herpesvirus 5 strain AD169 genes: UL36
Vaccinia virus WR genes: OPG199
Cowpox virus (Brighton Red) genes: OPG199
Influenza A virus (A/Puerto Rico/8/1934(H1N1)) genes: NS